# LOG2 (LOSS OF GDU2)

Organism: Arabidopsis thaliana
Source: UbiBrowser, known E3 ligase substrates

E3 family: RING

Substrates (1):
- ABI1 (Protein phosphatase 2C family protein): Both UBC27 and AIRP3 interact with ABI1 and affect the ubiquitination and degradation of ABI1; PMID 33077597
